ATP synthase subunit a (gene ATP6, UniProt B1NZT1, BMDBP00744)

Organism: Bos taurus
Type: enzyme
General function: Energy production and conversion

Associated metabolites
Hydrogen